Organism: Gemmatimonas aurantiaca (strain DSM 14586 / JCM 11422 / NBRC 100505 / T-27)

Member: Acyl carrier protein, gene acpP (GAU_1636), UniProt C1A8W8
  Location: Cytoplasm
  Function: Carrier of the growing fatty acid chain in fatty acid biosynthesis.
  Evidence for the pathway: by sequence model

Pathway: fatty acid biosynthesis (lipid metabolism) in Gemmatimonas aurantiaca (strain DSM 14586 / JCM 11422 / NBRC 100505 / T-27).
